MNXR175203: ATP phosphohydrolase (fatty-acyl-CoA-transporting)

Reaction: hexacosanoyl-CoA [side 1] + H(+) [side 2] + ADP [side 2] + phosphate [side 2] = hexacosanoyl-CoA [side 2] + ATP [side 2] + H2O [side 2]
Mass and charge balanced. Transport between compartments.
Compounds:
- hexacosanoyl-CoA (MNXM1103880; chebi:64868), C47H82N7O17P3S, charge -4, SMILES CCCCCCCCCCCCCCCCCCCCCCCCCC(=O)SCCNC(=O)CCNC(=O)[C@H](O)C(C)(C)COP(=O)([O-])OP(=O)([O-])OC[C@H]1O[C@@H](N2C=NC3=C2N=CN=C3N)[C@H](O)[C@@H]1OP(=O)([O-])[O-]
- H(+) (MNXM1; mnx:PROTON), H, charge 1, SMILES [H+]
- ADP (MNXM40333; chebi:456216), C10H12N5O10P2, charge -3, SMILES NC1=NC=NC2=C1N=CN2[C@@H]1O[C@H](COP(=O)([O-])OP(=O)([O-])[O-])[C@@H](O)[C@H]1O
- phosphate (MNXM9; chebi:43474), HO4P, charge -2, SMILES [H]OP(=O)([O-])[O-]
- ATP (MNXM3; chebi:30616), C10H12N5O13P3, charge -4, SMILES NC1=NC=NC2=C1N=CN2[C@@H]1O[C@H](COP(=O)([O-])OP(=O)([O-])OP(=O)([O-])[O-])[C@@H](O)[C@H]1O
- H2O (WATER; mnx:WATER), H2O, charge 0, SMILES [H]O[H]
EC numbers: 3.6.3.47 (Transferred entry: 7.6.2.4)

The same reaction in each source database:
- ModelSEED rxn18903 (ATP phosphohydrolase (fatty-acyl-CoA-transporting); 3.6.3.47-RXN.cx.metaexp.CPD1G-277_CPD1G-277; fatty-acyl-CoA-transporting ATPase): H2O [inside] + ATP [inside] + cerotoyl-CoA [inside] = ADP [inside] + Phosphate [inside] + H+ [inside] + cerotoyl-CoA [outside]
- ModelSEED rxn27596 (ATP phosphohydrolase (fatty-acyl-CoA-transporting); 3.6.3.47-RXN.ce.soyexp.CPD1G-277_CPD1G-277; fatty-acyl-CoA-transporting ATPase): H2O [inside] + ATP [inside] + cerotoyl-CoA [inside] = ADP [inside] + Phosphate [inside] + H+ [outside] + cerotoyl-CoA [outside]
